Pathway: heme O biosynthesis
Organism: Rhodococcus jostii (strain RHA1)

Class: Porphyrin-containing compound metabolism

Sub-pathway: heme O from protoheme
Step 1 of 1: Protoheme IX farnesyltransferase, gene ctaB (RHA1_ro07187), UniProt Q0S0I5, EC 2.5.1.141
  heme b + (2E,6E)-farnesyl diphosphate + H2O = Fe(II)-heme o + diphosphate [RHEA:28070]
  Location: Cell membrane; Multi-pass membrane protein
  Function: Converts heme B (protoheme IX) to heme O by substitution of the vinyl group on carbon 2 of heme B porphyrin ring with a hydroxyethyl farnesyl side group.
  Evidence for the pathway: by sequence model
